Pathway figure: Dhurrin and 13R-manoyl oxide biosynthetic pathways and the genetic constructs for their expression in Synechocystis
Paper: Responses of Synechocystis sp. PCC 6803 to heterologous biosynthetic pathways. Konstantinos Vavitsas, et al. Microb Cell Fact. 2017;16:140. PMC5556357, F1

Caption: Dhurrin and 13R-manoyl oxide biosynthetic pathways and the genetic constructs for their expression in Synechocystis. a The precursors tyrosine and geranylgeranyl diphosphate are derived from the shikimate and the methylerythritol pathway respectively. The final glycosylation step in dhurrin biosynthesis connects the cyanogenic glucoside formation with the sugar metabolism. b The genes encoding enzymes of the dhurrin and the manoyl oxide biosynthetic pathways, respectively, were arranged in operons, under the control of the trc promoter (TRC). The ribosome binding site (RBS) ribo* [] is incorporated before the 5′ of each gene, and each operon concludes with the rrnB terminator (rrnB T1). Both linear constructs were inserted in the pDF-trc expression vector
